MNXR135065: S-Adenosyl-L-methionine:tRNA (adenine-N1-)-methyltransferase

Reaction: S-adenosyl-L-homocysteine + tRNA containing N1-methyladenine = S-adenosyl-L-methionine + tRNA
Not balanced or not checked.
Compounds:
- S-adenosyl-L-homocysteine (MNXM1102167; chebi:57856), C14H20N6O5S, charge 0, SMILES NC1=NC=NC2=C1N=CN2[C@@H]1O[C@H](CSCC[C@H]([NH3+])C(=O)[O-])[C@@H](O)[C@H]1O
- tRNA containing N1-methyladenine (MNXM9187; keggC:C04156), C21H32N5O19P3*2, charge 0, SMILES [*][C@@H]1O[C@H](COP(=O)(O)O[C@H]2[C@@H](O)[C@H](N3C=NC4=C3N=CN(C)C4=N)O[C@@H]2COP(=O)(O)O[C@H]2[C@@H](O)[C@H]([*])O[C@@H]2COP(=O)(O)O)[C@@H](O)[C@H]1O
- S-adenosyl-L-methionine (MNXM1363767; chebi:59789), C15H23N6O5S, charge 1, SMILES C[S+](CC[C@H]([NH3+])C(=O)[O-])C[C@H]1O[C@@H](N2C=NC3=C2N=CN=C3N)[C@H](O)[C@@H]1O
- tRNA (MNXM91319; keggC:C00066), C15H25O16P2*3, charge 0, SMILES [*][C@@H]1O[C@H](COP(=O)(O)O[C@H]2[C@@H](O)[C@H]([*])O[C@@H]2COP(=O)(O)O[C@H]2[C@@H](O)[C@H]([*])O[C@@H]2CO)[C@@H](O)[C@H]1O
EC numbers: 2.1.1.36 (Transferred entry: 2.1.1.217, 2.1.1.218, 2.1.1.219 and 2.1.1.220)

The same reaction in each source database:
- ModelSEED rxn05863 (S-Adenosyl-L-methionine:tRNA (adenine-N1-)-methyltransferase): S-Adenosyl-L-methionine + tRNA = S-Adenosyl-homocysteine + tRNA containing N1-methyladenine
